SEVA-based plasmid library for (a) CRISPR-Cas9-mediated genome edition, and (b) Golden Standard assembly of transcriptional units and biosynthetic pathways
Optimized De Novo Eriodictyol Biosynthesis in Streptomyces albidoflavus Using an Expansion of the Golden Standard Toolkit for Its Use in Actinomycetes. Patricia Magadán-Corpas, et al. Int J Mol Sci. 2023 May;24(10). PMC10219347, F1

Schematic representation of the SEVA-based plasmid library for (a) CRISPR-Cas9-mediated genome edition, and (b) Golden Standard assembly of transcriptional units and biosynthetic pathways. Code names: C: CRISPR-Cas9; M: MoClo; X1: ori Streptomyces; X2: ori E. coli; X3: Cargo; X4: gadget; X5: resistance

Text mining of the figure suggests these Homo sapiens genes: MTCO2P12, PSG5, SMCP, MOCOS, ZC4H2, POLR3G
